Equation: UDP-alpha-D-glucose = UDP-alpha-D-galactose
Participants:
- UDP-alpha-D-glucose [UDP-α-D-glucose(2−)]: CHEBI:58885; formula C15H22N2O17P2, charge -2; SMILES O=c1ccn([C@@H]2O[C@H](COP(=O)([O-])OP(=O)([O-])O[C@H]3O[C@H](CO)[C@@H](O)[C@H](O)[C@H]3O)[C@@H](O)[C@H]2O)c(=O)[nH]1
- UDP-alpha-D-galactose [UDP-α-D-galactose(2−)]: CHEBI:66914; formula C15H22N2O17P2, charge -2; SMILES O=c1ccn([C@@H]2O[C@H](COP(=O)([O-])OP(=O)([O-])O[C@H]3O[C@H](CO)[C@H](O)[C@H](O)[C@H]3O)[C@@H](O)[C@H]2O)c(=O)[nH]1
Reaction SMILES (left to right): O=C1C=CN([C@@H]2O[C@H](COP(=O)([O-])OP(=O)([O-])O[C@H]3O[C@H](CO)[C@@H](O)[C@H](O)[C@H]3O)[C@@H](O)[C@H]2O)C(=O)N1>>O=C1C=CN([C@@H]2O[C@H](COP(=O)([O-])OP(=O)([O-])O[C@H]3O[C@H](CO)[C@H](O)[C@H](O)[C@H]3O)[C@@H](O)[C@H]2O)C(=O)N1
Status: approved, chemically balanced.

Enzymes curated in Swiss-Prot (71 proteins, 61 organisms):
- Arabidopsis thaliana (Mouse-ear cress): UGE1 (Q42605; curator inference; PMID:16644739, PMID:17496119, PMID:19754426, PMID:8615692); UGE3 (Q8LDN8; curator inference; PMID:16644739, PMID:17496119, PMID:19754426); UGE4 (Q9C7W7; experimental; PMID:12419184, PMID:16644739, PMID:19754426); UGE5 (Q9SN58; experimental; PMID:16644739, PMID:19754426); UGE2 (Q9T0A7; experimental; PMID:16644739, PMID:19754426)
- Bacillus subtilis (strain 168): galE (P55180; experimental; PMID:14597172)
- Bifidobacterium longum subsp. longum (strain ATCC 15707 / DSM 20219 / JCM 1217 / NCTC 11818 / E194b): lnpD (E8MF10; experimental; PMID:17720833)
- Drosophila melanogaster (Fruit fly): Gale (Q9W0P5; experimental; PMID:20519568, PMID:22654673)
- Escherichia coli (strain K12): galE (P09147; experimental; PMID:14235524)
- Homo sapiens (Human): GALE (Q14376; experimental; PMID:22654673)
- Pisum sativum (Garden pea) (Lathyrus oleraceus): UGE1 (B0M3E8; experimental; PMID:19754426); GALE (Q43070)
- Schizosaccharomyces pombe (strain 972 / ATCC 24843) (Fission yeast): gal10 (Q9HDU3); uge1 (Q9Y7X5; experimental; PMID:19942659)
- Azospirillum brasilense: exoB (Q59083)
- Bos taurus (Bovine): GALE (Q3T105; by similarity)
- Caenorhabditis elegans: gale-1 (Q564Q1; curator inference; PMID:25298520)
- Candida maltosa (Yeast): GAL10 (P56600)
- Corynebacterium diphtheriae (strain ATCC 700971 / NCTC 13129 / Biotype gravis): galE (P33119)
- Corynebacterium glutamicum (strain ATCC 13032 / DSM 20300 / JCM 1318 / BCRC 11384 / CCUG 27702 / LMG 3730 / NBRC 12168 / NCIMB 10025 / NRRL B-2784 / 534): galE (Q45291)
- Cyamopsis tetragonoloba (Guar) (Cluster bean): (O65780); (O65781)
- Dictyostelium discoideum (Social amoeba): galE (Q553X7; by similarity)
- Erwinia amylovora (Fire blight bacteria): galE (P35673)
- Haemophilus influenzae (strain ATCC 51907 / DSM 11121 / KW20 / Rd): galE (P24325)
- Halalkalibacterium halodurans (strain ATCC BAA-125 / DSM 18197 / FERM 7344 / JCM 9153 / C-125) (Bacillus halodurans): galE (Q9KDV3)
- Klebsiella pneumoniae: galE (P45602)
- Kluyveromyces lactis (strain ATCC 8585 / CBS 2359 / DSM 70799 / NBRC 1267 / NRRL Y-1140 / WM37) (Yeast) (Candida sphaerica): GAL10 (P09609)
- Lacticaseibacillus casei (Lactobacillus casei): galE (O84903)
- Lactobacillus helveticus (Lactobacillus suntoryeus): galE (Q7WTB1)
- Mannheimia haemolytica (Pasteurella haemolytica): galE (Q59678)
- Methanocaldococcus jannaschii (strain ATCC 43067 / DSM 2661 / JAL-1 / JCM 10045 / NBRC 100440) (Methanococcus jannaschii): MJ0211 (Q57664)
- Mus musculus (Mouse): Gale (Q8R059; by similarity)
- Mycobacterium tuberculosis (strain ATCC 25618 / H37Rv): galE1 (P9WN67)
- Mycobacterium tuberculosis (strain CDC 1551 / Oshkosh): galE1 (P9WN66)
- Mycolicibacterium smegmatis (strain ATCC 700084 / mc(2)155) (Mycobacterium smegmatis): MSMEG_6142 (A0R5C5)
- Mycoplasmoides genitalium (strain ATCC 33530 / DSM 19775 / NCTC 10195 / G37) (Mycoplasma genitalium): galE (P47364)
- Mycoplasmoides pneumoniae (strain ATCC 29342 / M129 / Subtype 1) (Mycoplasma pneumoniae): galE (P75517)
- Neisseria gonorrhoeae: galE (Q05026)
- Neisseria meningitidis serogroup A / serotype 4A (strain DSM 15465 / Z2491): galE (P56997)
- Neisseria meningitidis serogroup B (strain ATCC BAA-335 / MC58): galE (P56985)
- Neisseria meningitidis serogroup C: galE (P56986)
- Oryza sativa subsp. japonica (Rice): UGE-3 (Q652A8); UGE-4 (Q6K2E1); UGE-2 (Q6ZDJ7); UGE-1 (Q8LNZ3)
- Pachysolen tannophilus (Yeast): GAL10 (P40801)
- Pasteurella multocida (strain Pm70): galE (Q9CNY5)
- Pongo abelii (Sumatran orangutan) (Pongo pygmaeus abelii): GALE (Q5R8D0; by similarity)
- Rattus norvegicus (Rat): Gale (P18645; by similarity)
- Rhizobium leguminosarum bv. trifolii: exoB (Q59745)
- Rhizobium meliloti (strain 1021) (Ensifer meliloti) (Sinorhizobium meliloti): exoB (P26503)
- Rickettsia akari (strain Hartford): capD (A8GN21)
- Rickettsia bellii (strain OSU 85-389): capD (A8GWP0)
- Rickettsia bellii (strain RML369-C): capD (Q1RIM4)
- Rickettsia canadensis (strain McKiel): capD (A8EZA9)
- Rickettsia conorii (strain ATCC VR-613 / Malish 7): capD (Q92IG3)
- Rickettsia felis (strain ATCC VR-1525 / URRWXCal2) (Rickettsia azadi): capD (Q4UM33)
- Rickettsia massiliae (strain Mtu5): capD (A8F1A5)
- Rickettsia prowazekii (strain Madrid E): capD (Q9ZDJ5)
- Rickettsia rickettsii (strain Sheila Smith): capD (A8GRN9)
- Rickettsia typhi (strain ATCC VR-144 / Wilmington): capD (Q8L2J6)
- Saccharomyces cerevisiae (strain ATCC 204508 / S288c) (Baker's yeast): GAL10 (P04397)
- Salmonella typhi: galE (Q56093)
- Salmonella typhimurium (strain LT2 / SGSC1412 / ATCC 700720): galE (P22715)
- Streptococcus mutans serotype c (strain ATCC 700610 / UA159): galE (P96995)
- Streptococcus thermophilus: galE (P21977)
- Streptomyces lividans: galE (P13226)
- Vibrio cholerae: galE (Q56623)
- Yersinia enterocolitica: galE (Q57301)
- Yersinia pestis: galE (Q9F7D4)

Literature: PMID:14235524, PMID:22654673, PMID:19942659

Enzyme classification: EC 5.1.3.2, UDP-glucose 4-epimerase
Gene Ontology function: GO:0003978 UDP-glucose 4-epimerase activity
Cross-references: Reactome R-HSA-70369.5; KEGG R00291; EcoCyc UDPGLUCEPIM-RXN; MetaCyc UDPGLUCEPIM-RXN
Rhea entry RHEA:22168.
